MNXR116747: RXN-11160.c

Reaction: menaquinol-11 (MNXM12230) + Acceptor (MNXM8975) = menaquinone-11 (MNXM19277) + a reduced two electron carrier (MNXM36)
Not balanced or not checked.
Compounds:
- menaquinol-11 (MNXM12230; chebi:84547), C66H98O2, charge 0, SMILES CC(C)=CCC/C(C)=C/CC/C(C)=C/CC/C(C)=C/CC/C(C)=C/CC/C(C)=C/CC/C(C)=C/CC/C(C)=C/CC/C(C)=C/CC/C(C)=C/CC/C(C)=C/CC1=C(C)C(O)=C2C=CC=CC2=C1O
- Acceptor (MNXM8975; keggC:C00028)
- menaquinone-11 (MNXM19277; metacycM:CPD-9723), C66H96O2, charge 0, SMILES CC(C)=CCC/C(C)=C/CC/C(C)=C/CC/C(C)=C/CC/C(C)=C/CC/C(C)=C/CC/C(C)=C/CC/C(C)=C/CC/C(C)=C/CC/C(C)=C/CC/C(C)=C/CC1=C(C)C(=O)C2=C(C=CC=C2)C1=O
- a reduced two electron carrier (MNXM36; metacycM:Donor-H2), H4*, charge 0, SMILES [H][*]([H])([H])[H]

The same reaction in each source database:
- MetaCyc RXN-11160: menaquinol-11 + an oxidized electron carrier = menaquinone-11 + a reduced two electron carrier
- ModelSEED rxn21446 (RXN-11160.c): Acceptor + MKH2-11 = MK-11 + Donor-H2
